BioModels MODEL2505090001: Lo 2016 Healthy

Organism: Homo sapiens
Publication: PMID 28152078, doi:10.1371/journal.pone.0165782
Annotated as: DOID:0050589

Compartments: compartment (size 1)

Species
- Ig: symbol Ig_0; initial 2.58e-06; UniProt P01579 IFNG
- M1: symbol M1_0; initial 0.0234
- I2: symbol I2_0; initial 6.86e-08; UniProt P60568 IL2
- T1: symbol T1_0; initial 0.0458; CL:0000545
- I4: symbol I4_0; initial 9.7e-09; UniProt P05112 IL4
- T2: symbol T2_0; initial 0.0134; CL:0000546
- M2: symbol M2_0; initial 0.025
- I21: symbol I21_0; initial 4.25e-06; UniProt Q9HBE4 IL21
- M: symbol M_0; initial 0.0484; fixed
- I6: symbol I6_0; initial 8e-06; UniProt P05231 IL6
- Ia: symbol Ia_0; initial 9.75e-06; UniProt P01375 TNF
- T17: symbol T17_0; initial 20; CL:0000899
- Tr: symbol Tr_0; initial 0.0606; CL:0000815
- Ib: symbol Ib_0; initial 6.77e-12; UniProt P61812 TGFB2
- I10: symbol I10_0; initial 1.54e-06; UniProt P22301 IL10
- I12: symbol I12_0; initial 4.9e-08
- M0: initial 0.0015; fixed

Reactions
1. Induction of Tr: (nothing) => Tr
   modifiers: Ib (raises the rate), I10 (raises the rate), I2 (raises the rate), M (raises the rate), Ia (lowers the rate), T17 (lowers the rate)
   rate = compartment_0 * Rate_Law_for_Thr_cells(sb, Ib_0, cb, s10, I10_0, c10, I2_0, c2, M_0, Ia_0, ca, T17_0, g17)
   with sb = 14.02, cb = 6.77e-12, s10 = 14.02, c10 = 1.54e-06, c2 = 6.86e-08, ca = 9.75e-06, g17 = 0.337
2. Induction of T2: (nothing) => T2
   modifiers: I4 (raises the rate), M (raises the rate), T1 (lowers the rate), Tr (lowers the rate)
   rate = compartment_0 * Rate_Law_for_Th2_cells(s4, I4_0, M_0, c4, T1_0, g1, Tr_0, gr2)
   with s4 = 1.94, c4 = 9.7e-09, g1 = 0.183, gr2 = 0.0606
3. Induction of T17: (nothing) => T17
   modifiers: I21 (raises the rate), I6 (raises the rate), Ib (raises the rate), M (raises the rate), Ig (lowers the rate), I4 (lowers the rate), Tr (lowers the rate)
   rate = compartment_0 * Rate_Law_for_Th17_cells(s21, I21_0, c21, s6, I6_0, c6, Ib_0, cb, M_0, Ig_0, cg, I4_0, c4, Tr_0, gr17)
   with s21 = 156.17, c21 = 4.25e-06, s6 = 156.17, c6 = 8e-06, cb = 6.77e-12, cg = 2.58e-06, c4 = 9.7e-09, gr17 = 0.0606
4. Prod of Ig from M1: M1 => M1 + Ig
   rate = compartment_0 * k1 * M1_0
   with k1 = 8.2e-06
5. Prod of Ig from T1: T1 => T1 + Ig
   rate = compartment_0 * k1 * T1_0
   with k1 = 4.1e-05
6. Decay of Ig: Ig => (nothing)
   rate = compartment_0 * k1 * Ig_0
   with k1 = 29.12
7. Prod of I2 from T1: T1 => T1 + I2
   rate = compartment_0 * k1 * T1_0
   with k1 = 4.1e-05
8. Decay of I2: I2 => (nothing)
   rate = compartment_0 * k1 * I2_0
   with k1 = 537.46
9. Prof of I4 from M2: M2 => M2 + I4
   rate = compartment_0 * k1 * M2_0
   with k1 = 5.83e-05
10. Prod of I4 from T2: T2 => T2 + I4
   rate = compartment_0 * k1 * T2_0
   with k1 = 0.000175
11. Decay of I4: I4 => (nothing)
   rate = compartment_0 * k1 * I4_0
   with k1 = 349.37
12. Prod of I21 from T17: T17 => T17 + I21
   rate = compartment_0 * k1 * T17_0
   with k1 = 0.000805
13. Decay of I21: I21 => (nothing)
   rate = compartment_0 * k1 * I21_0
   with k1 = 63.98
14. Prod of I6 from M1: M1 => M1 + I6
   rate = compartment_0 * k1 * M1_0
   with k1 = 0.00363
15. Decay of I6: I6 => (nothing)
   rate = compartment_0 * k1 * I6_0
   with k1 = 29.11
16. Prod of Ia from M1: M1 => M1 + Ia
   rate = compartment_0 * k1 * M1_0
   with k1 = 0.021
17. Prod of Ia from T1: T1 => T1 + Ia
   rate = compartment_0 * k1 * T1_0
   with k1 = 0.0735
18. Decay of Ia: Ia => (nothing)
   rate = compartment_0 * k1 * Ia_0
   with k1 = 388.15
19. Prod of Ib from M2: M2 => M2 + Ib
   rate = compartment_0 * k1 * M2_0
   with k1 = 5.6e-09
20. Prod of Ib from Tr: Tr => Tr + Ib
   rate = compartment_0 * k1 * Tr_0
   with k1 = 3.9e-08
21. Decay of Ib: Ib => (nothing)
   rate = compartment_0 * k1 * Ib_0
   with k1 = 349.37
22. Prod of I10 from M2: M2 => M2 + I10
   rate = compartment_0 * k1 * M2_0
   with k1 = 0.000372
23. Prod of I10 from Tr: Tr => Tr + I10
   modifiers: I2 (raises the rate), Tr
   rate = compartment_0 * Rate_Law_for_Prod_of_I10_from_Tr(v10r, n2r, I2_0, c2, Tr_0)
   with v10r = 0.00112, n2r = 3, c2 = 6.86e-08
24. Decay of I10: I10 => (nothing)
   rate = compartment_0 * k1 * I10_0
   with k1 = 116.48
25. Prod of I12 from M1: M1 => M1 + I12
   modifiers: M1, I10 (lowers the rate)
   rate = compartment_0 * Rate_Law_for_Prod_of_I12_from_M1(v12m, M1_0, I10_0, c10)
   with v12m = 0.000265, c10 = 1.54e-06
26. Decay of I12: I12 => (nothing)
   rate = compartment_0 * k1 * I12_0
   with k1 = 8.33
27. Diff of M0 to M1: M0 => M1
   modifier: Ia (raises the rate)
   rate = compartment_0 * Rate_Law_for_Differentiation(M0, f, delta_m_cit, Ia_0, zet_cit)
   with f = 1, delta_m_cit = 2.4, zet_cit = 9.75e-06
28. Diff of M1 to M2: M1 => M2
   modifier: Ib (raises the rate)
   rate = compartment_0 * activated_first_order_reaction(sigma, Ib_0, zeta, M1_0)
   with sigma = 24, zeta = 6.77e-12
29. Diff of M2 to M1: M2 => M1
   modifier: Ig (raises the rate)
   rate = compartment_0 * activated_first_order_reaction(sigma, Ig_0, zeta, M2_0)
   with sigma = 24, zeta = 2.58e-06
30. Death of M1: M1 => (nothing)
   rate = compartment_0 * k1 * M1_0
   with k1 = 1
31. Diff of M0 to M2: M0 => M2
   modifier: I10 (raises the rate)
   rate = compartment_0 * Rate_Law_for_Differentiation(M0, f, delta_m_cit, I10_0, zet_cit)
   with f = 10, delta_m_cit = 24, zet_cit = 1.54e-06
32. Death of M2: M2 => (nothing)
   rate = compartment_0 * k1 * M2_0
   with k1 = 1
33. Induction of T1 from M: M => M + T1
   modifiers: T2 (lowers the rate), Tr (lowers the rate), I12 (raises the rate), I10 (lowers the rate), M
   rate = compartment_0 * Rate_Law_for_Induction_of_T1_from_M(T2_0, g2, Tr_0, gr1, s12, I12_0, c12, I10_0, c10, M_0)
   with g2 = 0.0535, gr1 = 0.0606, s12 = 10.93, c12 = 4.9e-08, c10 = 1.54e-06
34. Proliferation of T1: (nothing) => T1
   modifiers: I2 (raises the rate), T2 (lowers the rate), Tr (lowers the rate)
   rate = compartment_0 * Rate_Law_for_Proliferation_of_T1(s2, I2_0, T1_0, c2, T2_0, g2, Tr_0, gr1)
   with s2 = 1.23, c2 = 6.86e-08, g2 = 0.183, gr1 = 0.0606
35. Death of T1: T1 => (nothing)
   rate = compartment_0 * k1 * T1_0
   with k1 = 1.4
36. Death of T2: T2 => (nothing)
   rate = compartment_0 * k1 * T2_0
   with k1 = 1.4
37. Death of T17: T17 => (nothing)
   rate = compartment_0 * k1 * T17_0
   with k1 = 1.4
38. Death of Tr: Tr => (nothing)
   rate = compartment_0 * k1 * Tr_0
   with k1 = 1.4

Rules and equations
- M_0 = M1_0 + M2_0

Functions
- Rate_Law_for_Thr_cells(sb, Ib, cb, s10, I10, c10, I2, c2, M, Ia, ca, T17, g17) = (sb * Ib / (cb + Ib) + s10 * I10 / (c10 + I10)) * I2 / (c2 + I2) * M / (1 + Ia / ca) * 1 / (1 + T17 / g17)
- Rate_Law_for_Th2_cells(s4, I4, M, c4, T1, g1, Tr, gr2) = s4 * I4 * M / (c4 + I4) * 1 / (1 + T1 / g1) * 1 / (1 + Tr / gr2)
- Rate_Law_for_Th17_cells(s21, I21, c21, s6, I6, c6, Ib, cb, M, Ig, cg, I4, c4, Tr, gr17) = (s21 * I21 / (c21 + I21) + s6 * I6 / (c6 + I6)) * Ib / (cb + Ib) * M / ((1 + Ig / cg) * (1 + I4 / c4)) * 1 / (1 + Tr / gr17)
- activated_first_order_reaction(sigma, act, zeta, S) = sigma * act / (zeta + act) * S
- Rate_Law_for_Differentiation(base_mac, f, delta_m_cit, cit, zet_cit) = base_mac * (f + delta_m_cit * cit / (zet_cit + cit))
- Rate_Law_for_Prod_of_I10_from_Tr(v10r, n2r, I2, c2, Tr) = v10r * (1 + n2r * I2 / (c2 + I2)) * Tr
- Rate_Law_for_Prod_of_I12_from_M1(v12m, M1, I10, c10) = v12m * M1 / (1 + I10 / c10)
- Rate_Law_for_Induction_of_T1_from_M(T2, g2, Tr, gr1, s12, I12, c12, I10, c10, M) = s12 * I12 / (c12 + I12) * 1 / (1 + I10 / c10) * M * 1 / (1 + T2 / g2) * 1 / (1 + Tr / gr1)
- Rate_Law_for_Proliferation_of_T1(s2, I2, T1, c2, T2, g2, Tr, gr1) = s2 * I2 * T1 / (c2 + I2) * 1 / (1 + T2 / g2) * 1 / (1 + Tr / gr1)